# C5a-C5x:N1a+*-*+N1x:C1b+O5a-C1x+O5x; N1a-N1x:*-C5x:C1c-C1y
KEGG reaction class RC01060 (atom-type changes at the reaction centre, the different atoms and the matched atoms)

Substrate-product pairs:
  5-Oxoprolyl-peptide / L-Glutaminyl-peptide

Reactions:
  L-Glutaminyl-peptide <=> 5-Oxoprolyl-peptide + Ammonia (R04058)
